Organism: Homo sapiens
EC: 3.6.1.62
Location: Cytoplasmic
General function: Involved in hydrolase activity
Specific function: Probably mediates the hydrolysis of some nucleoside diphosphate derivatives
Domains: NUDIX (PF00293)

Associated metabolites:
Magnesium; Manganese; ADP; Guanosine diphosphate; CDP; dTDP

Gene Ontology:
Function: hydrolase activity; catalytic activity

References:
PMID 16710414

Protein: Nucleoside diphosphate-linked moiety X motif 17 (gene NUDT17, UniProt P0C025, HMDBP08778, locus 1q21.1); also called Nudix motif 17